Complex: SC5bp-7 complex
Organism: Oryctolagus cuniculus
Source: CORUM 5.0

Subunits:
C5
C6
C8A
C9
CARD6
VTN